# NRG1
Organism: Homo sapiens
Protein name: Pro-neuregulin-1, membrane-bound isoform

Ligands in cell-cell communication lists:
ERBB2 (Receptor tyrosine-protein kinase erbB-2): listed by HPMR (via LIANA); most lists have ligand and receptor the other way round